# SLURP signalling
Organism: Homo sapiens
Source: CellChatDB v2

Ligand -> receptor pairs (+ joins subunits):
1. SLURP1 -> CHRNB1 (secreted signaling; KEGG: hsa04080)
2. SLURP1 -> CHRNB2 (secreted signaling; KEGG: hsa04080)
3. SLURP1 -> CHRNB3 (secreted signaling; KEGG: hsa04080)
4. SLURP1 -> CHRNB4 (secreted signaling; KEGG: hsa04080)
5. SLURP1 -> CHRNA1 (secreted signaling; KEGG: hsa04080)
6. SLURP1 -> CHRNA2 (secreted signaling; KEGG: hsa04080)
7. SLURP1 -> CHRNA3 (secreted signaling; KEGG: hsa04080)
8. SLURP1 -> CHRNA4 (secreted signaling; KEGG: hsa04080)
9. SLURP1 -> CHRNA5 (secreted signaling; KEGG: hsa04080)
10. SLURP1 -> CHRNA6 (secreted signaling; KEGG: hsa04080)
11. SLURP1 -> CHRNA9 (secreted signaling; KEGG: hsa04080)
12. SLURP1 -> CHRNA10 (secreted signaling; KEGG: hsa04080)
13. SLURP1 -> CHRND (secreted signaling; KEGG: hsa04080)
14. SLURP1 -> CHRNE (secreted signaling; KEGG: hsa04080)
15. SLURP1 -> CHRNG (secreted signaling; KEGG: hsa04080)
16. SLURP1 -> CHRNA7 (secreted signaling; KEGG: hsa04080; PMID 29545933)
17. SLURP2 -> CHRNB1 (secreted signaling; KEGG: hsa04080)
18. SLURP2 -> CHRNB2 (secreted signaling; KEGG: hsa04080)
19. SLURP2 -> CHRNB3 (secreted signaling; KEGG: hsa04080)
20. SLURP2 -> CHRNB4 (secreted signaling; KEGG: hsa04080)
21. SLURP2 -> CHRNA1 (secreted signaling; KEGG: hsa04080)
22. SLURP2 -> CHRNA2 (secreted signaling; KEGG: hsa04080)
23. SLURP2 -> CHRNA3 (secreted signaling; KEGG: hsa04080)
24. SLURP2 -> CHRNA4 (secreted signaling; KEGG: hsa04080)
25. SLURP2 -> CHRNA5 (secreted signaling; KEGG: hsa04080)
26. SLURP2 -> CHRNA6 (secreted signaling; KEGG: hsa04080)
27. SLURP2 -> CHRNA7 (secreted signaling; KEGG: hsa04080)
28. SLURP2 -> CHRNA9 (secreted signaling; KEGG: hsa04080)
29. SLURP2 -> CHRNA10 (secreted signaling; KEGG: hsa04080)
30. SLURP2 -> CHRND (secreted signaling; KEGG: hsa04080)
31. SLURP2 -> CHRNE (secreted signaling; KEGG: hsa04080)
32. SLURP2 -> CHRNG (secreted signaling; KEGG: hsa04080)

Ligand-side genes: SLURP1 (Secreted Ly-6/uPAR-related protein 1); SLURP2 (Secreted Ly-6/uPAR domain-containing protein 2)
Receptor genes: CHRNA1 (Acetylcholine receptor subunit alpha); CHRNA10 (Neuronal acetylcholine receptor subunit alpha-10); CHRNA2 (Neuronal acetylcholine receptor subunit alpha-2); CHRNA3 (Neuronal acetylcholine receptor subunit alpha-3); CHRNA4 (Neuronal acetylcholine receptor subunit alpha-4); CHRNA5 (Neuronal acetylcholine receptor subunit alpha-5); CHRNA6 (Neuronal acetylcholine receptor subunit alpha-6); CHRNA7 (Neuronal acetylcholine receptor subunit alpha-7); CHRNA9 (Neuronal acetylcholine receptor subunit alpha-9); CHRNB1 (Acetylcholine receptor subunit beta); CHRNB2 (Neuronal acetylcholine receptor subunit beta-2); CHRNB3 (Neuronal acetylcholine receptor subunit beta-3); CHRNB4 (Neuronal acetylcholine receptor subunit beta-4); CHRND (Acetylcholine receptor subunit delta); CHRNE (Acetylcholine receptor subunit epsilon); CHRNG (Acetylcholine receptor subunit gamma)